Mosquito immune responses to pathogens include melanotic encapsulation, phagocytosis, and production of antibacterial compounds and immune peptides
Genetics of Mosquito Vector Competence. Brenda T. Beerntsen, et al. Microbiol Mol Biol Rev. 2000 Mar;64(1):115-137. PMC98988, F2

Mosquito immune responses to pathogens include melanotic encapsulation, phagocytosis, and production of antibacterial compounds and immune peptides. The hemocyte is a multifaceted cell that is probably involved in pathogen recognition, cell signaling, production of enzymes and immune system-associated molecules (e.g., transferrin), and phagocytosis. Invasion by bacteria results in phagocytosis by hemocytes and in the production of antibacterial compounds. If the pathogen is too large to be phagocytosed (e.g., filarial worms), mosquito hemocytes may recognize the pathogen as foreign and recruit other hemocytes to participate in the melanization response. Activated hemocytes also produce transferrin, which is a melanization-associated molecule, and a prophenoloxidase (ProPO), which is activated by a serine protease to become phenoloxidase (PO). After a phenoloxidase-catalyzed hydroxylation of tyrosine, other enzymes like dopa decarboxylase (DDC) and dopachrome conversion enzyme (DCE) catalyze other critical steps, ultimately resulting in melanin production. Also depicted is a proposed pathway for immune system peptide production. This pathway is probably induced when hemocytes recognize a foreign pathogen and relay a signal to the fat body, where signaling pathways, like Toll, IMD, and IRD, are activated by a serine protease. Following transcriptional activation, the fat body then produces defensin, cecropin, and proline-rich and glycine-rich peptides that have antimicrobial activity. Although the humoral immune response of mosquitoes does depend upon the fat body for immune system peptide production, other tissues, such as the midgut and salivary glands, do transcribe immune system peptides following activation by a pathogen ().

Candidate Homo sapiens genes, from OCR of the figure and alias matching: CD36, FAT1, ERVK-8, ERVK-10, ERVK-9, ERVK-21, ERVK-18, ERVK-25, ERVK-24, ERVK-19, DDC, DHCR24
